Text mining of the figure suggests these Homo sapiens genes: AIMP2, TNF, TNFRSF1A, TRADD, MAPK8, MAPK9, MAPK10, FOS, FOSB, JUN, JUNB, JUND, FOSL1, FOSL2, MAP3K5, NFKB1, RELA, RELB, REL, NFKB2, EPHB2, MAPK1, MAPK3, CRK, MAPK14, GRAP2, AHSA1, POLDIP2, MAPK11, MAPK12, MAPK13

Caption: Role of endogenous ROS. Endogenous ROS are second messengers that are utilized by cytokine receptors, as for example tumor necrosis factor (TNF) α receptor 1 (TNFR1) (see text for explanation). The alternate ROS pathway, involving FAN and other signaling activities of TNFR1 are not shown in this illustration. TRADD, TNFR1-associated death domain protein; ASK1, apoptosis signal-regulating kinase 1.
Paper: The Role of Oxidative Stress in Carcinogenesis Induced by Metals and Xenobiotics. Frank Henkler, et al. Cancers (Basel). 2010 Jun;2(2):376-396. PMC3835083, F5
Pathway figure: Role of endogenous ROS
